Lncpint mouse PMID:30201298
GO-CAM causal activity model. Organism: Mus musculus.

Activities in causal order:
1. activity of Lncpint [PMID 30201298]
   is causally upstream of or within step 2 (insulin secretion) [PMID 30201298]
2. insulin secretion
   occurs in: type B pancreatic cell [PMID 30201298]
3. activity of Lncpint [PMID 30201298]
   is causally upstream of or within step 4 (apoptotic process) [PMID 30201298]
4. apoptotic process
   occurs in: type B pancreatic cell [PMID 30201298]
5. activity of Lncpint [PMID 30201298]
   is causally upstream of or within insulin metabolic process [PMID 30201298]
6. activity of Lncpint [PMID 30201298]
   is causally upstream of or within step 7 (gene expression) [PMID 30201298]
7. gene expression
   input: Pdx1 [PMID 30201298]; Slc2a2 [PMID 30201298]

Gene products: Lncpint, Pdx1, Slc2a2